Reaction: 4alpha-Hydroxymethyl-4beta-methyl-5alpha-cholest-7-en-3beta-ol (MNXM166481) + O2 (MNXM735438) + NADPH (MNXM738702) = NADP(+) (MNXM5) + 3beta-hydroxy-4beta-methyl-5alpha-cholest-7-ene-4alpha-carbaldehyde (MNXM726155) + H2O (WATER)
Not balanced or not checked.
Compounds:
- 4alpha-Hydroxymethyl-4beta-methyl-5alpha-cholest-7-en-3beta-ol (MNXM166481; sabiorkM:27510)
- O2 (MNXM735438; chebi:15379), O2, charge 0, SMILES O=O
- NADPH (MNXM738702; chebi:57783), C21H26N7O17P3, charge -4, SMILES NC(=O)C1=CN([C@@H]2O[C@H](COP(=O)([O-])OP(=O)([O-])OC[C@H]3O[C@@H](N4C=NC5=C4N=CN=C5N)[C@H](OP(=O)([O-])[O-])[C@@H]3O)[C@@H](O)[C@H]2O)C=CC1
- NADP(+) (MNXM5; chebi:58349), C21H25N7O17P3, charge -3, SMILES NC(=O)C1=CC=C[N+]([C@@H]2O[C@H](COP(=O)([O-])OP(=O)([O-])OC[C@H]3O[C@@H](N4C=NC5=C4N=CN=C5N)[C@H](OP(=O)([O-])[O-])[C@@H]3O)[C@@H](O)[C@H]2O)=C1
- 3beta-hydroxy-4beta-methyl-5alpha-cholest-7-ene-4alpha-carbaldehyde (MNXM726155; chebi:16286), C29H48O2, charge 0, SMILES CC(C)CCC[C@@H](C)[C@H]1CC[C@H]2C3=CC[C@H]4[C@](C)(C=O)[C@@H](O)CC[C@]4(C)[C@H]3CC[C@]12C
- H2O (WATER; mnx:WATER), H2O, charge 0, SMILES [H]O[H]

The same reaction in each source database:
- SABIO-RK: H+ + NADPH + O2 + 4alpha-Hydroxymethyl-4beta-methyl-5alpha-cholest-7-en-3beta-ol = H2O + NADP+ + 3beta-Hydroxy-4beta-methyl-5alpha-cholest-7-ene-4alpha-carbaldehyde

Names: 4alpha-methylsterol monooxygenase
EC numbers: 1.14.18.9 (4alpha-methylsterol monooxygenase)
Source identifiers: SABIO-RK 12244
MetaNetX MNXR131184
